SynGO synapse annotation of ARHGEF2
Organism: Macaca mulatta
Type: Gene Ontology causal activity model
Rationale: - "We found that while Lfc was concentrated in dendrites, it also had a complex distribution in the neuropil, including being present in spines, axons, terminals and glial processes. Moreover, Lfc distribution varied in different layers of cortex. Using an in vitro slice preparation of monkey prefrontal cortex, we demonstrated an activity dependent translocation of Lfc from dendritic shafts to spines. ". Experimental description: - "These experiments were performed on prefrontal cortex (Walker's area 9) obtained from 10 macaque monkeys."
Gene products: ARHGEF2

Annotated activities:
1. activity of ARHGEF2 [electron microscopy, immunodetection assay: PMID 18399541]
   occurs in: postsynapse (part of glutamatergic synapse (part of neocortex)) [PMID 18399541]